Candidate Homo sapiens genes, from OCR of the figure and alias matching: GAS6, TYRO3, PROS1, MERTK, RHOA

Caption: Proposed mechanism of regulation of osteoclast formation by MERTK and TYRO3. (a) CD14+CD16− monocytes with increased TYRO3 expression are the main source of osteoclast precursors. GAS6 induces TYRO3 phosphorylation and ERK signaling, promoting osteoclast differentiation. Activation of TYRO3 increases bone resorptive activity of osteoclasts. (b) MERTK induces RHOA signaling in osteoclast precursor cells leading to enhanced osteoclast differentiation and migration. Rounded arrows indicate differentiation steps in osteoclastogenesis. Straight horizontal arrows indicate TAM receptor signaling pathway leading to different biological functions in osteoclastogenesis. Straight vertical arrows show upregulation of indicated biological functions. The role of MERTK in osteoclastic bone resorption is unknown (?). Created with BioRender.com
Paper: The Role of TAM Receptors in Bone. Janik Engelmann, et al. Int J Mol Sci. 2024 Jan;25(1). PMC10779100, F1
Pathway figure: Regulation of osteoclast formation by MERTK and TYRO3
